Glycerol fermentation in Citrobacter freundii

Class: Polyol metabolism

Sub-pathway: glycerone phosphate from glycerol (oxidative route)
Step 1 of 2: Glycerol dehydrogenase, gene dhaD, UniProt P45511, EC 1.1.1.6
  glycerol + NAD(+) = dihydroxyacetone + NADH + H(+) [RHEA:13769] PMID:7635824
  hydroxyacetone + NADH + H(+) = (S)-propane-1,2-diol + NAD(+) [RHEA:28667] PMID:7635824
  Cofactors: Mn(2+)
  Regulation: Inhibited by zinc.
  Function: Catalyzes the NAD-dependent oxidation of glycerol to dihydroxyacetone (glycerone). Allows microorganisms to utilize glycerol as a source of carbon under anaerobic conditions. Exhibits a rather broad substrate specificity since it can also oxidize 1,2-propanediol and 2,3-butanediol and reduce dihydroxyacetone. Cannot use NADP(+) as an electron acceptor for the oxidation of glycerol.
Step 2 of 2: Dihydroxyacetone kinase, gene dhaK, UniProt P45510, EC 2.7.1.29
  dihydroxyacetone + ATP = dihydroxyacetone phosphate + ADP + H(+) [RHEA:15773] PMID:12966101, PMID:7635824
  Cofactors: Mg(2+), Ca(2+)
  Function: Catalyzes the phosphorylation of dihydroxyacetone.
